Pathway figure: The interplay between MAPK signaling and ARTD family members
Paper: Interplay between ADP-ribosyltransferases and essential cell signaling pathways controls cellular responses. Flurina Boehi, et al. Cell Discov. 2021;7:104. PMC8560908, F4
Automatic matches of the figure's words to Homo sapiens gene names (unchecked): PARP1, MOS, PARP14, TNKS2, ATF4
Automatic matches of the figure's words to Mus musculus gene names (unchecked): Parp1, Mos, Parp14, Tnks2, Atf4

Caption: Positive regulations of MAPK signaling by ARTD family members are depicted in green, while negative effects of ARTDs on the signaling pathway are shown in red. Solid lines indicate the contribution of ADP-ribosylation to the regulation of MAPK signaling (TNKS1/2, Tankyrase1/2; Ser, Serine; Thr, Threonine).
